Reaction: NADP+ + Acetoin <-> Dimethylglyoxal + NADPH (SABIO-RK)

Homo sapiens: L-xylulose reductase (EC 1.1.1.10).
  - NADP+ + Acetoin => Dimethylglyoxal + NADPH; recombinant; pH 7, 25 °C; kcat 0.65 s^-1, kcat/Km(Acetoin) 430 M^-1 s^-1, Km(Acetoin) 0.0015 M